iCstr1054FB23 (BioModels MODEL2304270001): Pyruvate metabolism
Organism: Corynebacterium striatum
25 reactions and 31 genes.

- Fumarate + H2O <=> L-Malate in the default. Fumarase (EC 4.2.1.2), encoded by I6I11_00735. Rhea 12460, 12461; KEGG R01082; MetaNetX MNXR99705.
- FAD + L-Malate => FADH2 + Oxaloacetate + 2 H+ in the default. (S)-Malate:(acceptor) oxidoreductase (EC 1.1.5.4), encoded by I6I11_04080. Rhea 31291, 31292; KEGG R01257; MetaNetX MNXR97508.
- L-Malate + NAD+ <=> H+ + NADH + Oxaloacetate in the default. Malate dehydrogenase (EC 1.1.1.299, 1.1.1.37), encoded by I6I11_05540 or I6I11_05865. Rhea 21432, 21433; KEGG R00342; MetaNetX MNXR101439.
- GTP + Oxaloacetate => CO2 + GDP + Phosphoenolpyruvate in the default. Phosphoenolpyruvate carboxykinase (GTP) (EC 4.1.1.32), encoded by I6I11_07975. Rhea 10388, 10389; KEGG R00431; MetaNetX MNXR102487.
- CO2 + H2O + Phosphoenolpyruvate => H+ + Oxaloacetate + Phosphate in the default. Phosphoenolpyruvate carboxylase (EC 4.1.1.31), encoded by I6I11_12110. Rhea 23072, 23073; KEGG R00345; MetaNetX MNXR103096.
- ADP + H+ + Phosphoenolpyruvate => ATP + Pyruvate in the default. Pyruvate kinase (EC 2.7.1.40), encoded by I6I11_04415. Rhea 18157, 18158; KEGG R00200; MetaNetX MNXR103371.
- D-Lactate + NAD+ <=> H+ + NADH + Pyruvate in the default. D-lactate dehydrogenase (EC 1.1.1.28), encoded by I6I11_05740. Rhea 16369, 16370; KEGG R00704; MetaNetX MNXR101037.
- L-Lactate + NAD+ <=> H+ + NADH + Pyruvate in the default. L-lactate dehydrogenase (EC 1.1.1.27), encoded by I6I11_08230. Rhea 23444, 23445; KEGG R00703; MetaNetX MNXR101040.
- ATP + Bicarbonate + Pyruvate => ADP + H+ + Oxaloacetate + Phosphate in the default. Pyruvate carboxylase (EC 6.4.1.1), encoded by I6I11_12315. Rhea 20844, 20845; KEGG R00344; MetaNetX MNXR102391.
- CoA + Pyruvate => Acetyl-CoA + Formate in the default. Pyruvate formate lyase (EC 2.3.1.54), encoded by I6I11_06275 or I6I11_06285 or (I6I11_06275 and I6I11_06285). Rhea 11844, 11845; KEGG R00212; MetaNetX MNXR102514.
- 2 Acetyl-CoA <=> Acetoacetyl-CoA + CoA in the default. Acetyl-CoA C-acetyltransferase (EC 2.3.1.9), encoded by I6I11_08690 or I6I11_12565 or I6I11_00340. Rhea 21036, 21037; KEGG R00238; MetaNetX MNXR95194.
- Acetyl-CoA + ATP + Bicarbonate => ADP + H+ + Malonyl CoA + Phosphate in the default. Acetyl-CoA carboxylase (EC 6.4.1.2), encoded by I6I11_12325 or I6I11_12590. Rhea 11308, 11309; KEGG R00742; MetaNetX MNXR95219.
- 3-Methyl-2-oxobutanoate + Acetyl-CoA + H2O => 3-Carboxy-3-hydroxy-4-methylpentanoate + CoA + H+ in the default. 2-isopropylmalate synthase (EC 2.3.3.13), encoded by I6I11_10155. Rhea 21524, 21525; KEGG R01213; MetaNetX MNXR100879.
- Acetyl-CoA + Phosphate <=> Acetyl phosphate + CoA in the default. Phosphotransacetylase (EC 2.3.1.8), encoded by I6I11_07220. Rhea 19521, 19522; KEGG R00230; MetaNetX MNXR103319.
- Acetate + ATP <=> Acetyl phosphate + ADP in the default. Acetate kinase (EC 2.7.2.1, 2.7.2.15), encoded by I6I11_07215 or I6I11_07240. Rhea 11352, 11353; KEGG R00315; MetaNetX MNXR95269.
- Acetyl phosphate + H2O => Acetate + H+ + Phosphate in the default. Acylphosphatase (2) (EC 3.6.1.7), encoded by I6I11_04350. KEGG R00317; MetaNetX MNXR95427.
- Acetate + Succinyl-CoA <=> Acetyl-CoA + Succinate in the default. Succinyl-CoA:acetate CoA transferase (EC 2.8.3.18), encoded by I6I11_06610. Rhea 35711, 35712; KEGG R10343; MetaNetX MNXR104636.
- H2O + L-Lactaldehyde + NAD+ => 2 H+ + L-Lactate + NADH in the default. Lactaldehyde dehydrogenase (EC 1.2.1.22), encoded by I6I11_07350. Rhea 14277, 14278; KEGG R01446; MetaNetX MNXR101018.
- Acetaldehyde + H+ + NADH <=> Ethanol + NAD+ in the default. Alcohol dehydrogenase  reverse rxn  acetaldehyde   ethanol (EC 1.1.1.1, 1.1.1.71), encoded by I6I11_00535 or I6I11_01660 or I6I11_03615. Rhea 25290, 25291; KEGG R00754; MetaNetX MNXR95725.
- Ethanol + NAD+ <=> Acetaldehyde + H+ + NADH in the default. Alcohol dehydrogenase (ethanol) (EC 1.1.1.1, 1.1.1.71), encoded by I6I11_00535. Rhea 25290, 25291; KEGG R00754; MetaNetX MNXR95725.
- Ethanol + NADP+ <=> Acetaldehyde + H+ + NADPH in the default. Alcohol dehydrogenase (ethanol, NADP) (EC 1.1.1.1, 1.1.1.184, 1.1.1.2, 1.1.1.21, 1.1.1.71), encoded by I6I11_01660. KEGG R00746; MetaNetX MNXR95726.
- Acetaldehyde + H2O + NAD+ => Acetate + 2 H+ + NADH in the default. Aldehyde dehydrogenase (acetaldehyde, NAD) (EC 1.2.1.3, 1.2.1.5), encoded by I6I11_07350 or I6I11_08925 or I6I11_12775. Rhea 25294, 25295; KEGG R00710; MetaNetX MNXR95749.
- Acetaldehyde + H2O + NADP+ => Acetate + 2 H+ + NADPH in the default. Aldehyde dehydrogenase (acetaldehyde, NADP) (EC 1.2.1.-, 1.2.1.4, 1.2.1.5), encoded by I6I11_07350 or I6I11_08925. Rhea 25298, 25299; KEGG R00711; MetaNetX MNXR95750.
- H2O + (R)-S-Lactoylglutathione => Reduced glutathione + H+ + D-Lactate in the default. Hydroxyacylglutathione hydrolase (EC 3.1.2.6), encoded by I6I11_10345 or I6I11_10965. Rhea 25245, 25246; KEGG R01736; MetaNetX MNXR100353.
- Reduced glutathione + Methylglyoxal => (R)-S-Lactoylglutathione in the default. Lactoylglutathione lyase (EC 4.4.1.5), encoded by I6I11_10965. Rhea 19069, 19070; KEGG R02530; MetaNetX MNXR100355.

Genes: I6I11_08690, I6I11_12565, I6I11_00340, I6I11_12325, I6I11_12590, I6I11_07215, I6I11_07240, I6I11_04350, I6I11_00535, I6I11_01660, I6I11_03615, I6I11_07350, I6I11_08925, I6I11_12775, I6I11_04080, I6I11_00735, I6I11_10345, I6I11_10965, I6I11_10155, I6I11_05740, I6I11_08230, I6I11_05540, I6I11_05865, I6I11_12315, I6I11_07975, I6I11_06275, I6I11_06285, I6I11_12110, I6I11_07220, I6I11_04415, I6I11_06610